Pathway: 1,6-anhydro-N-acetylmuramate degradation
Organism: Burkholderia pseudomallei (strain 1106a)

Class: Amino-sugar metabolism

Member: Anhydro-N-acetylmuramic acid kinase, gene anmK (BURPS1106A_3408), UniProt A3NZ74, EC 2.7.1.170
  1,6-anhydro-N-acetyl-beta-muramate + ATP + H2O = N-acetyl-D-muramate 6-phosphate + ADP + H(+) [RHEA:24952]
  Function: Catalyzes the specific phosphorylation of 1,6-anhydro-N-acetylmuramic acid (anhMurNAc) with the simultaneous cleavage of the 1,6-anhydro ring, generating MurNAc-6-P. Is required for the utilization of anhMurNAc either imported from the medium or derived from its own cell wall murein, and thus plays a role in cell wall recycling.
  Evidence for the pathway: by sequence model
